A glycan

## Properties
Mass: 837.8
Composition: (Gal)1 (GalNAc)1 (Glc)1 (LFuc)2

Name of this glycan: (Gal)1 (GalNAc)1 (Glc)1 (LFuc)2
KEGG glycan G07785

## Cross-references
CCSD
GlyTouCan: G50345ID
JCGGDB: JCGG-STR013468
